*Pentose and Glucuronate Interconversions in Trypanosoma cruzi Dm28c
Subsystem of iIS312, a genome-scale metabolic model of Trypanosoma cruzi Dm28c. It holds 1 reaction and 1 gene.

reaction | equation | compartment | EC | gene rule | PMID
L-ribulokinase (L-ribulose) | ATP C10H12N5O13P3 + L-Ribulose -> ADP C10H12N5O10P2 + H+ + L-Ribulose 5-phosphate | peroxisome/glyoxysome | - | TCDM_01240 | -